# FLNA
Organism: Homo sapiens
Protein name: Filamin-A

Receptors in cell-cell communication lists:
1. CASR (Extracellular calcium-sensing receptor): listed by Cellinker (via LIANA)
2. DRD2 (Dopamine receptor D2): listed by Cellinker (via LIANA)
3. DRD3 (Dopamine receptor D3): listed by Cellinker (via LIANA)
4. GRM4 (Metabotropic glutamate receptor 4): listed by Cellinker (via LIANA)
5. GRM5 (Metabotropic glutamate receptor 5): listed by Cellinker (via LIANA)
6. GRM7 (Metabotropic glutamate receptor 7): listed by Cellinker (via LIANA)
7. GRM8 (Metabotropic glutamate receptor 8): listed by Cellinker (via LIANA)
8. MTNR1A (Melatonin receptor type 1A): listed by Cellinker (via LIANA)
9. MTNR1B (Melatonin receptor type 1B): listed by Cellinker (via LIANA)
10. OPRM1 (Mu-type opioid receptor): listed by Cellinker (via LIANA)